Estriol
Micropogonias undulatus, Comparative Toxicogenomics Database, MeSH D004964

Estriol binds to protein:
- ESR1, ESR2A, ESR2B (PMID 15001543)
